Superoxide dismutase [Cu-Zn] (gene SOD1, UniProt P00441, HMDBP02053, locus 21q22.11); also called Superoxide dismutase 1, hSod1

Organism: Homo sapiens
EC: 1.15.1.1, 1.8.-.-
Location: Cytoplasm
General function: Involved in metal ion binding
Specific function: Destroys radicals which are normally produced within the cells and which are toxic to biological systems.
Domains: Sod_Cu (PF00080)

Pathways:
Amyotrophic lateral sclerosis (map05014); Degradation of Superoxides (SMP00468); Huntington disease (map05016); Peroxisome (map04146); Prion disease (map05020)

Associated metabolites:
Copper; Fe2+; Zinc; Manganese; Oxygen; Superoxide; Hydrogen peroxide; alpha-Tocopherol (PMID 20153624); Hydrogen Ion

Gene Ontology:
Biological process: response to drug; response to ethanol; response to copper ion; spermatogenesis; cellular iron ion homeostasis; regulation of blood pressure; placenta development; response to hydrogen peroxide; locomotory behavior; positive regulation of apoptotic process; sensory perception of sound; muscle cell homeostasis; platelet activation; platelet degranulation; response to axon injury; auditory receptor cell stereocilium organization; removal of superoxide radicals; regulation of mitochondrial membrane potential; glutathione metabolic process; response to nutrient levels; activation of MAPK activity; hydrogen peroxide biosynthetic process; double-strand break repair; negative regulation of neuron apoptotic process; response to amphetamine; superoxide anion generation; regulation of multicellular organism growth; relaxation of vascular smooth muscle; heart contraction; response to heat; cell aging; ovarian follicle development; embryo implantation; positive regulation of cytokine production; apoptotic DNA fragmentation; anterograde axon cargo transport; myeloid cell homeostasis; negative regulation of cholesterol biosynthetic process; neurofilament cytoskeleton organization; peripheral nervous system myelin maintenance; regulation of organ growth; regulation of T cell differentiation in thymus; retina homeostasis; retrograde axon cargo transport; thymus development
Cellular component: cytosol; mitochondrial matrix; nucleus; extracellular space; peroxisome; neuronal cell body; dendrite cytoplasm; protein complex; cytoplasmic vesicle; extracellular matrix
Function: ion binding; cation binding; metal ion binding; binding
Molecular function: zinc ion binding; protein homodimerization activity; copper ion binding; protein phosphatase 2B binding; superoxide dismutase activity
Process: metabolic process; cellular metabolic process; oxidation reduction; oxygen and reactive oxygen species metabolic process; superoxide metabolic process

References:
PMID 14702039, PMID 15489334, PMID 19608861, PMID 18669648, PMID 10830953, PMID 6577438, PMID 3160582, PMID 3889846, PMID 2853161, PMID 6770891, PMID 7002610, PMID 8528216, PMID 8682505, PMID 15326189, PMID 1463506, PMID 9541385, PMID 9718300, PMID 10329151, PMID 12911296, PMID 12963370, PMID 12754496, PMID 15056757, PMID 16291742, PMID 16406071, PMID 17070542, PMID 17888947, PMID 17548825, PMID 18378676, PMID 8592323, PMID 8446170, PMID 8332197, PMID 8351519, PMID 8179602, PMID 7980516, PMID 8069312, PMID 7951252, PMID 7881433, PMID 7836951, PMID 7997024, PMID 7870076, PMID 7887412, PMID 7795609, PMID 7655468, PMID 7655469, PMID 7655471, PMID 7700376, PMID 7647793, PMID 7501156, PMID 7496169, PMID 8938700, PMID 8907321, PMID 8990014, PMID 9101297, PMID 9455977, PMID 10732812, PMID 9131652, PMID 10400992, PMID 10430435, PMID 11535232, PMID 11369193, PMID 12402272, PMID 12145308, PMID 14506936, PMID 18552350, PMID 18301754, PMID 19741096